Relations of Homo sapiens ALAS1 in PathBank, through Pathway Commons
These relations were computed from reaction records, so a cited paper may support only one of the underlying steps.

ALAS1 catalyses a step that follows the step catalysed by ANPEP [PMID 2095458]; CASP7; MMUT [PMID 1346616, 1939222, 2095458, 2263504, 2567699, 8990001 and 7 more]; OXCT1 [PMID 2263504, 10964512, 11756565].
ALAS1 catalyses a step that precedes the step catalysed by ACAA2 [PMID 2095458, 2263504, 7649996, 7775433, 7923814, 9469587 and 11 more]; ACAT1 [PMID 676035, 1939222, 2095458, 2263504, 3709573, 5725512 and 2 more]; ACAT2 [PMID 2095458, 15733928]; ALDH6A1 [PMID 1527093, 1939222, 2095458, 2263504, 6418146, 10947204 and 1 more]; BCKDHA [PMID 1429740, 1939222, 2095458, 2188967, 2263504, 2365818 and 8 more]; BCKDHB [PMID 1429740, 1939222, 2095458, 2188967, 2263504, 2365818 and 10 more]; CPT2 [PMID 1528846, 1939222, 1988962, 2095458, 2263504, 7711730 and 2 more]; CRAT [PMID 2263504, 3759988, 11257506]; DBT [PMID 1429740, 1939222, 2095458, 2188967, 2263504, 2365818 and 8 more]; DHTKD1 [PMID 1939222, 2095458, 2188967, 9727038, 11752427, 15946682 and 2 more]; DLST [PMID 1542694, 1939222, 2188967, 2263504, 8076640, 9727038 and 5 more]; HADHA [PMID 1550553, 1939222, 16121195]; HADHB [PMID 1550553, 1939222, 2095458, 2263504, 7639525, 7649996 and 14 more].